# luzindole
Type: synthetic organic

Targets:
MT1 receptor [MTNR1A] (antagonist; pKi 6.2-6.8; human; PMID 10696085, 12764576, 9089668, 2843633)
MT2 receptor [MTNR1B] (antagonist; pKi 7.6-8.1; human; PMID 10696085, 12764576, 9089668, 9737724, 2843633)